MNXR119949: reaction in the MetaNetX namespace

Reaction: H(+) + NADPH + 26,27-dehydrozymosterol = NADP(+) + zymosterol
Mass and charge balanced.
Compounds:
- H(+) (MNXM1; mnx:PROTON), H, charge 1, SMILES [H+]
- NADPH (MNXM738702; chebi:57783), C21H26N7O17P3, charge -4, SMILES NC(=O)C1=CN([C@@H]2O[C@H](COP(=O)([O-])OP(=O)([O-])OC[C@H]3O[C@@H](N4C=NC5=C4N=CN=C5N)[C@H](OP(=O)([O-])[O-])[C@@H]3O)[C@@H](O)[C@H]2O)C=CC1
- 26,27-dehydrozymosterol (MNXM8080; chebi:136770), C27H42O, charge 0, SMILES C[C@H](CCC=C1CC1)[C@H]1CC[C@H]2C3=C(CC[C@]12C)[C@@]1(C)CC[C@H](O)C[C@@H]1CC3
- NADP(+) (MNXM5; chebi:58349), C21H25N7O17P3, charge -3, SMILES NC(=O)C1=CC=C[N+]([C@@H]2O[C@H](COP(=O)([O-])OP(=O)([O-])OC[C@H]3O[C@@H](N4C=NC5=C4N=CN=C5N)[C@H](OP(=O)([O-])[O-])[C@@H]3O)[C@@H](O)[C@H]2O)=C1
- zymosterol (MNXM738369; chebi:18252), C27H44O, charge 0, SMILES CC(C)=CCC[C@@H](C)[C@H]1CC[C@H]2C3=C(CC[C@]12C)[C@@]1(C)CC[C@H](O)C[C@@H]1CC3
EC numbers: 1.3.1

The same reaction in each source database:
- MetaCyc RXN-16214: zymosterol + NADP+ = 26,27-dehydrozymosterol + NADPH + H+
- ModelSEED rxn47861: NADP + Zymosterol = NADPH + H+ + 26,27-dehydrozymosterol
